Organism: Maricaulis maris (strain MCS10) (Caulobacter maris)

Sub-pathway: carbamoyl phosphate from bicarbonate
Step 1 of 1: Carbamoyl phosphate synthase small chain, gene carA (Mmar10_2132), UniProt Q0AMR3, EC 6.3.5.5
  hydrogencarbonate + L-glutamine + 2 ATP + H2O = carbamoyl phosphate + L-glutamate + 2 ADP + phosphate + 2 H(+) [RHEA:18633]
  L-glutamine + H2O = L-glutamate + NH4(+) [RHEA:15889]
  Function: Small subunit of the glutamine-dependent carbamoyl phosphate synthetase (CPSase). CPSase catalyzes the formation of carbamoyl phosphate from the ammonia moiety of glutamine, carbonate, and phosphate donated by ATP, constituting the first step of 2 biosynthetic pathways, one leading to arginine and/or urea and the other to pyrimidine nucleotides. The small subunit (glutamine amidotransferase) binds and cleaves glutamine to supply the large subunit with the substrate ammonia.
  Evidence for the pathway: by sequence model

Sub-pathway: L-arginine from L-ornithine and carbamoyl phosphate
Step 2 of 3: Argininosuccinate synthase, gene argG (Mmar10_2916), UniProt Q0AKJ6, EC 6.3.4.5
  L-citrulline + L-aspartate + ATP = 2-(N(omega)-L-arginino)succinate + AMP + diphosphate + H(+) [RHEA:10932]
  Location: Cytoplasm
  Evidence for the pathway: by sequence model
Step 3 of 3: Argininosuccinate lyase, gene argH (Mmar10_2371), UniProt Q0AM30, EC 4.3.2.1
  2-(N(omega)-L-arginino)succinate = fumarate + L-arginine [RHEA:24020]
  Location: Cytoplasm
  Evidence for the pathway: by sequence model

Pathway: L-arginine biosynthesis (amino-acid biosynthesis) in Maricaulis maris (strain MCS10) (Caulobacter maris).
